Curated chemical-gene interactions, Comparative Toxicogenomics Database (part 2 of 2)
Organism: Homo sapiens

- [the compound co-treated with Chir 99021 co-treated with 3-(4-pyridyl)-1H-indole co-treated with Hydrocortisone co-treated with EGF protein co-treated with FGF9 protein] results in increased expression of FABP1 mRNA (PMID 34480604)
- [the compound co-treated with Chir 99021 co-treated with 3-(4-pyridyl)-1H-indole co-treated with Hydrocortisone co-treated with EGF protein co-treated with FGF9 protein] results in increased expression of FAH mRNA (PMID 34480604)
- [the compound co-treated with Chir 99021 co-treated with 3-(4-pyridyl)-1H-indole co-treated with Hydrocortisone co-treated with EGF protein co-treated with FGF9 protein] results in increased expression of FBXO32 mRNA (PMID 34480604)
- [the compound co-treated with Chir 99021 co-treated with 3-(4-pyridyl)-1H-indole co-treated with Hydrocortisone co-treated with EGF protein co-treated with FGF9 protein] results in increased expression of FGF7 mRNA (PMID 34480604)
- [the compound co-treated with Chir 99021 co-treated with 3-(4-pyridyl)-1H-indole co-treated with Hydrocortisone co-treated with EGF protein co-treated with FGF9 protein] results in increased expression of FLRT3 mRNA (PMID 34480604)
- [the compound co-treated with Chir 99021 co-treated with 3-(4-pyridyl)-1H-indole co-treated with Hydrocortisone co-treated with EGF protein co-treated with FGF9 protein] results in increased expression of GADD45A mRNA (PMID 34480604)
- [the compound co-treated with Chir 99021 co-treated with 3-(4-pyridyl)-1H-indole co-treated with Hydrocortisone co-treated with EGF protein co-treated with FGF9 protein] results in increased expression of GATA6 mRNA (PMID 34480604)
- [the compound co-treated with Chir 99021 co-treated with 3-(4-pyridyl)-1H-indole co-treated with Hydrocortisone co-treated with EGF protein co-treated with FGF9 protein] results in increased expression of GCLM mRNA (PMID 34480604)
- [the compound co-treated with Chir 99021 co-treated with 3-(4-pyridyl)-1H-indole co-treated with Hydrocortisone co-treated with EGF protein co-treated with FGF9 protein] results in increased expression of GPR183 mRNA (PMID 34480604)
- [the compound co-treated with Chir 99021 co-treated with 3-(4-pyridyl)-1H-indole co-treated with Hydrocortisone co-treated with EGF protein co-treated with FGF9 protein] results in increased expression of GRIA2 mRNA (PMID 34480604)
- [the compound co-treated with Chir 99021 co-treated with 3-(4-pyridyl)-1H-indole co-treated with Hydrocortisone co-treated with EGF protein co-treated with FGF9 protein] results in increased expression of GRIA3 mRNA (PMID 34480604)
- [the compound co-treated with Chir 99021 co-treated with 3-(4-pyridyl)-1H-indole co-treated with Hydrocortisone co-treated with EGF protein co-treated with FGF9 protein] results in increased expression of GSTO1 mRNA (PMID 34480604)
- [the compound co-treated with Chir 99021 co-treated with 3-(4-pyridyl)-1H-indole co-treated with Hydrocortisone co-treated with EGF protein co-treated with FGF9 protein] results in increased expression of GUCY1A1 mRNA (PMID 34480604)
- [the compound co-treated with Chir 99021 co-treated with 3-(4-pyridyl)-1H-indole co-treated with Hydrocortisone co-treated with EGF protein co-treated with FGF9 protein] results in increased expression of HAND2 mRNA (PMID 34480604)
- [the compound co-treated with Chir 99021 co-treated with 3-(4-pyridyl)-1H-indole co-treated with Hydrocortisone co-treated with EGF protein co-treated with FGF9 protein] results in increased expression of HAVCR1 mRNA (PMID 34480604)
- [the compound co-treated with Chir 99021 co-treated with 3-(4-pyridyl)-1H-indole co-treated with Hydrocortisone co-treated with EGF protein co-treated with FGF9 protein] results in increased expression of HOXA1 mRNA (PMID 34480604)
- [the compound co-treated with Chir 99021 co-treated with 3-(4-pyridyl)-1H-indole co-treated with Hydrocortisone co-treated with EGF protein co-treated with FGF9 protein] results in increased expression of HOXA2 mRNA (PMID 34480604)
- [the compound co-treated with Chir 99021 co-treated with 3-(4-pyridyl)-1H-indole co-treated with Hydrocortisone co-treated with EGF protein co-treated with FGF9 protein] results in increased expression of HOXA5 mRNA (PMID 34480604)
- [the compound co-treated with Chir 99021 co-treated with 3-(4-pyridyl)-1H-indole co-treated with Hydrocortisone co-treated with EGF protein co-treated with FGF9 protein] results in increased expression of HOXB3 mRNA (PMID 34480604)
- [the compound co-treated with Chir 99021 co-treated with 3-(4-pyridyl)-1H-indole co-treated with Hydrocortisone co-treated with EGF protein co-treated with FGF9 protein] results in increased expression of HOXD4 mRNA (PMID 34480604)
- [the compound co-treated with Chir 99021 co-treated with 3-(4-pyridyl)-1H-indole co-treated with Hydrocortisone co-treated with EGF protein co-treated with FGF9 protein] results in increased expression of HOXD8 mRNA (PMID 34480604)
- [the compound co-treated with Chir 99021 co-treated with 3-(4-pyridyl)-1H-indole co-treated with Hydrocortisone co-treated with EGF protein co-treated with FGF9 protein] results in increased expression of IFI44 mRNA (PMID 34480604)
- [the compound co-treated with Chir 99021 co-treated with 3-(4-pyridyl)-1H-indole co-treated with Hydrocortisone co-treated with EGF protein co-treated with FGF9 protein] results in increased expression of IGFBP7 mRNA (PMID 34480604)
- [the compound co-treated with Chir 99021 co-treated with 3-(4-pyridyl)-1H-indole co-treated with Hydrocortisone co-treated with EGF protein co-treated with FGF9 protein] results in increased expression of IGHV3 mRNA (PMID 34480604)
- [the compound co-treated with Chir 99021 co-treated with 3-(4-pyridyl)-1H-indole co-treated with Hydrocortisone co-treated with EGF protein co-treated with FGF9 protein] results in increased expression of IL1R1 mRNA (PMID 34480604)
- [the compound co-treated with Chir 99021 co-treated with 3-(4-pyridyl)-1H-indole co-treated with Hydrocortisone co-treated with EGF protein co-treated with FGF9 protein] results in increased expression of ISL1 mRNA (PMID 34480604)
- [the compound co-treated with Chir 99021 co-treated with 3-(4-pyridyl)-1H-indole co-treated with Hydrocortisone co-treated with EGF protein co-treated with FGF9 protein] results in increased expression of KEAP1 mRNA (PMID 34480604)
- [the compound co-treated with Chir 99021 co-treated with 3-(4-pyridyl)-1H-indole co-treated with Hydrocortisone co-treated with EGF protein co-treated with FGF9 protein] results in increased expression of KRT6A mRNA (PMID 34480604)
- [the compound co-treated with Chir 99021 co-treated with 3-(4-pyridyl)-1H-indole co-treated with Hydrocortisone co-treated with EGF protein co-treated with FGF9 protein] results in increased expression of LEF1 mRNA (PMID 34480604)
- [the compound co-treated with Chir 99021 co-treated with 3-(4-pyridyl)-1H-indole co-treated with Hydrocortisone co-treated with EGF protein co-treated with FGF9 protein] results in increased expression of LUM mRNA (PMID 34480604)
- [the compound co-treated with Chir 99021 co-treated with 3-(4-pyridyl)-1H-indole co-treated with Hydrocortisone co-treated with EGF protein co-treated with FGF9 protein] results in increased expression of MLIP mRNA (PMID 34480604)
- [the compound co-treated with Chir 99021 co-treated with 3-(4-pyridyl)-1H-indole co-treated with Hydrocortisone co-treated with EGF protein co-treated with FGF9 protein] results in increased expression of MPZL1 mRNA (PMID 34480604)
- [the compound co-treated with Chir 99021 co-treated with 3-(4-pyridyl)-1H-indole co-treated with Hydrocortisone co-treated with EGF protein co-treated with FGF9 protein] results in increased expression of NR2F1 mRNA (PMID 34480604)
- [the compound co-treated with Chir 99021 co-treated with 3-(4-pyridyl)-1H-indole co-treated with Hydrocortisone co-treated with EGF protein co-treated with FGF9 protein] results in increased expression of NR2F2 mRNA (PMID 34480604)
- [the compound co-treated with Chir 99021 co-treated with 3-(4-pyridyl)-1H-indole co-treated with Hydrocortisone co-treated with EGF protein co-treated with FGF9 protein] results in increased expression of PDE1A mRNA (PMID 34480604)
- [the compound co-treated with Chir 99021 co-treated with 3-(4-pyridyl)-1H-indole co-treated with Hydrocortisone co-treated with EGF protein co-treated with FGF9 protein] results in increased expression of RARA mRNA (PMID 34480604)
- [the compound co-treated with Chir 99021 co-treated with 3-(4-pyridyl)-1H-indole co-treated with Hydrocortisone co-treated with EGF protein co-treated with FGF9 protein] results in increased expression of RBM20 mRNA (PMID 34480604)
- [the compound co-treated with Chir 99021 co-treated with 3-(4-pyridyl)-1H-indole co-treated with Hydrocortisone co-treated with EGF protein co-treated with FGF9 protein] results in increased expression of RRAD mRNA (PMID 34480604)
- [the compound co-treated with Chir 99021 co-treated with 3-(4-pyridyl)-1H-indole co-treated with Hydrocortisone co-treated with EGF protein co-treated with FGF9 protein] results in increased expression of SEMA3C mRNA (PMID 34480604)
- [the compound co-treated with Chir 99021 co-treated with 3-(4-pyridyl)-1H-indole co-treated with Hydrocortisone co-treated with EGF protein co-treated with FGF9 protein] results in increased expression of SH3BP5 mRNA (PMID 34480604)
- [the compound co-treated with Chir 99021 co-treated with 3-(4-pyridyl)-1H-indole co-treated with Hydrocortisone co-treated with EGF protein co-treated with FGF9 protein] results in increased expression of SQSTM1 mRNA (PMID 34480604)
- [the compound co-treated with Chir 99021 co-treated with 3-(4-pyridyl)-1H-indole co-treated with Hydrocortisone co-treated with EGF protein co-treated with FGF9 protein] results in increased expression of STMN2 mRNA (PMID 34480604)
- [the compound co-treated with Chir 99021 co-treated with 3-(4-pyridyl)-1H-indole co-treated with Hydrocortisone co-treated with EGF protein co-treated with FGF9 protein] results in increased expression of TBX2 mRNA (PMID 34480604)
- [the compound co-treated with Chir 99021 co-treated with 3-(4-pyridyl)-1H-indole co-treated with Hydrocortisone co-treated with EGF protein co-treated with FGF9 protein] results in increased expression of TFAP2A mRNA (PMID 34480604)
- [the compound co-treated with Chir 99021 co-treated with 3-(4-pyridyl)-1H-indole co-treated with Hydrocortisone co-treated with EGF protein co-treated with FGF9 protein] results in increased expression of TFAP2B mRNA (PMID 34480604)
- [the compound co-treated with Chir 99021 co-treated with 3-(4-pyridyl)-1H-indole co-treated with Hydrocortisone co-treated with EGF protein co-treated with FGF9 protein] results in increased expression of TF mRNA (PMID 34480604)
- [the compound co-treated with Chir 99021 co-treated with 3-(4-pyridyl)-1H-indole co-treated with Hydrocortisone co-treated with EGF protein co-treated with FGF9 protein] results in increased expression of TXNRD1 mRNA (PMID 34480604)
- [the compound co-treated with Chir 99021 co-treated with 3-(4-pyridyl)-1H-indole co-treated with Hydrocortisone co-treated with EGF protein co-treated with FGF9 protein] results in increased expression of VCAM1 mRNA (PMID 34480604)
- [the compound co-treated with Chir 99021 co-treated with 3-(4-pyridyl)-1H-indole co-treated with Hydrocortisone co-treated with EGF protein co-treated with FGF9 protein] results in increased expression of VGLL1 mRNA (PMID 34480604)
- [the compound co-treated with Chir 99021 co-treated with 3-(4-pyridyl)-1H-indole co-treated with Hydrocortisone co-treated with EGF protein co-treated with FGF9 protein] results in increased expression of ZFAND2A mRNA (PMID 34480604)
- the compound promotes the reaction [Tetradecanoylphorbol Acetate results in increased secretion of IL2 protein] (PMID 12421932)
- the compound inhibits the reaction [[[PDGFB protein binds to PDGFB protein] which co-treated with INS protein] results in increased phosphorylation of RB1 protein] (PMID 11348869)
- the compound binds to and results in increased activity of RARA protein (PMID 15589975, 16178010)
- the compound binds to and results in increased activity of RARB protein (PMID 15589975, 16178010)
- the compound binds to and results in increased activity of RARG protein (PMID 15589975, 16178010)
- the compound promotes the reaction [Tetradecanoylphorbol Acetate results in increased phosphorylation of RB1 protein] (PMID 12421932)
- 4-((4-(4-ethylphenyl)-2,2-dimethyl-(2H)-thiochromen-6-yl)ethynyl)benzoic acid inhibits the reaction [the compound results in increased activity of STS protein] (PMID 16178010)
- Wortmannin inhibits the reaction [the compound results in increased activity of STS protein] (PMID 16178010)
- Tetrachlorodibenzodioxin inhibits the reaction [the compound results in increased expression of TGM2 mRNA] (PMID 10910994)

Effects on cell and tissue processes:
- the compound results in decreased apoptotic process, in T-Lymphocytes, Cells, Cultured (PMID 14978018)
- the compound analog results in decreased cell population proliferation, in Mammary Glands, Human, Cell Line, Tumor (PMID 3229553)
- the compound promotes the reaction [CPG-oligonucleotide results in increased cell population proliferation], in B-Lymphocytes, Cells, Cultured (PMID 17209053)
- the compound promotes the reaction [Tetradecanoylphorbol Acetate results in increased cell population proliferation], in T-Lymphocytes, Cells, Cultured (PMID 12421932)
- the compound results in decreased cell population proliferation, in Mammary Glands, Human, Cell Line, Tumor (PMID 3229553)
- the compound affects cellular component organization, in Bone and Bones, Cell Line, Tumor (PMID 35483669)
- CD2665 inhibits the reaction [the compound affects cellular component organization], in Bone and Bones, Cell Line, Tumor (PMID 35483669)
- Quinolines analog inhibits the reaction [the compound affects cellular component organization], in Bone and Bones, Cell Line, Tumor (PMID 35483669)
- the compound results in decreased L-cystine transport, in Induced Pluripotent Stem Cells, Cells, Cultured (PMID 28746836)
- [the compound results in decreased L-cystine transport] which results in decreased import of Cystine, in Induced Pluripotent Stem Cells, Cells, Cultured (PMID 28746836)
- [[the compound results in decreased L-cystine transport] which results in decreased import of Cystine] which results in increased abundance of Cystine, in Induced Pluripotent Stem Cells, Extracellular Fluid (PMID 28746836)
- Ro 41-5253 inhibits the reaction [the compound results in decreased L-cystine transport], in Induced Pluripotent Stem Cells, Cells, Cultured (PMID 28746836)
- Ro 41-5253 inhibits the reaction [[the compound results in decreased L-cystine transport] which results in decreased import of Cystine], in Induced Pluripotent Stem Cells, Cells, Cultured (PMID 28746836)
- Ro 41-5253 inhibits the reaction [[[the compound results in decreased L-cystine transport] which results in decreased import of Cystine] which results in increased abundance of Cystine], in Induced Pluripotent Stem Cells, Extracellular Fluid (PMID 28746836)
- the compound affects lung epithelial cell differentiation, in Bronchi, Epithelial Cells, Cells, Cultured (PMID 8853895)
- the compound results in decreased ornithine catabolic process, in Induced Pluripotent Stem Cells, Cells, Cultured (PMID 28746836)
- the compound results in decreased positive regulation of DNA-binding transcription factor activity, in Bronchi, Epithelial Cells, Cells, Cultured (PMID 8853895)
- the compound inhibits the reaction [[[PDGFB protein binds to PDGFB protein] which co-treated with INS protein] results in increased positive regulation of DNA biosynthetic process], in Coronary Vessels, Muscle, Smooth, Vascular, Cells, Cultured (PMID 11348869)
- [the compound results in increased activity of RARG protein] which results in increased positive regulation of DNA-templated transcription, in COS Cells (PMID 30639747)
- the compound inhibits the reaction [[[PDGFB protein binds to PDGFB protein] which co-treated with INS protein] results in increased positive regulation of G1/S transition of mitotic cell cycle], in Coronary Vessels, Muscle, Smooth, Vascular, Cells, Cultured (PMID 11348869)
- the compound results in increased positive regulation of granulocyte differentiation, in HL-60 Cells (PMID 2884032)
- [the compound co-treated with Chir 99021 co-treated with 3-(4-pyridyl)-1H-indole co-treated with Hydrocortisone co-treated with EGF protein co-treated with FGF9 protein] results in increased positive regulation of nephron tubule epithelial cell differentiation, in Induced Pluripotent Stem Cells (PMID 34480604)
- the compound results in increased positive regulation of retinoic acid receptor signaling pathway, in Bronchi, Epithelial Cells, Cells, Cultured (PMID 8853895)
- the compound results in increased positive regulation of retinoic acid receptor signaling pathway, in Bone and Bones, Cell Line, Tumor (PMID 35483669)

Compound: 4-(2-(5,6,7,8-tetrahydro-5,5,8,8-tetramethyl-2-naphthalenyl)-1-propenyl)benzoic acid (MeSH C038864)
